Organism: Homo sapiens

Receptors in cell-cell communication lists:
1. [this ligand] (Protocadherin gamma-B5): listed by CellChatDB v2, ConnectomeDB2025; PCDH signalling; cell-cell contact; inferred from the human pair; PMID 35253643, 32694982, 25171406

Ligand: PCDHGB5
Protein name: Protocadherin gamma-B5